Disease: Pierson syndrome
KEGG disease H00576
Category: Urinary system disease

Pierson syndrome is an autosomal recessive disease characterized by congenital nephrotic syndrome, bilateral microcoria, and neurological abnormalities. The nephrotic syndrome progresses to end-stage renal disease during the first year of life. Pierson syndrome is caused by a deficiency of 2-laminin in the basement membrane.

Genes:
- LAMB2 (laminin subunit beta 2)

Pathways:
- Integrin signaling (hsa04518)
- Focal adhesion (hsa04510)
- PI3K-Akt signaling pathway (hsa04151)
- ECM-receptor interaction (hsa04512)

Networks:
- Integrin signaling (nt06548)

Classification:
- Human diseases in ICD-11 classification > 16 Diseases of the genitourinary system > Diseases of the urinary system > Glomerular diseases > GB41  Nephrotic syndrome
- Pathway-based classification of diseases > Cellular processes > nt06548  Integrin signaling

Cross-references:
- ICD-11: GB41
- MeSH: C537185
- OMIM: 609049

References:
- Benoit G et al. Hereditary kidney diseases: highlighting the importance of classical Mendelian phenotypes. Ann N Y Acad Sci 1214:83-98 (2010) PMID:20969579 [gene, description]
- VanDeVoorde R et al. Pierson syndrome: a novel cause of congenital nephrotic syndrome. Pediatrics 118:e501-5 (2006) PMID:16864643 [description]
- Gubler MC. Inherited diseases of the glomerular basement membrane. Nat Clin Pract Nephrol 4:24-37 (2008) PMID:18094725 [gene, description]
- Kashtan CE and Segal Y. Genetic disorders of glomerular basement membranes. Nephron Clin Pract 118:c9-c18 (2011) PMID:21071975 [gene, description]
